# The Small Mitochondrial Integral Membrane Protein (SMIM) Family (TC 1.A.124)

Transporter Classification Database family. Class 1: Channels/Pores; subclass 1.A: α-Type Channels.

The Small Mitochondrial Integral Membrane Protein (SMIM) Family The Vel blood group antigen is carried on the short extracellular segment of the 78-amino-acid-long, type II transmembrane protein SMIM1. Using cells expressing wild-type and mutant alleles of SMIM1, Kelley et al. 2019 demonstrated that dimerization of SMIM1 promotes cell surface display of the Vel epitope. SMIM1 dimerization is mediated both by an extracellular Cys77-dependent, homomeric disulfide linkage and a GxxxG helix-helix interaction motif in the transmembrane domain. These observations provide context for the observed variability in reactivity patterns of clinically important anti-Vel identified in patient sera. The MIM complex (composed by Mim1 and Mim2) is able to form ion-conducting channels in the outer mitochondria membrane (OMM) (Checchetto and Szabo 2018).